JHW 015
organism not stated, Comparative Toxicogenomics Database, MeSH C402944

JHW 015 binds to protein:
- CNR1 (PMID 30766656)

JHW 015 results in increased activity of protein:
- CNR2 (PMID 26819091)

Interactions in context:
- JHW 015 binds to and results in increased activity of CNR2 protein (PMID 17041005, 23539630)
